Pathway figure: Schematics of adrenal steroidogenic pathways
Paper: Adrenal Mitochondria and Steroidogenesis: From Individual Proteins to Functional Protein Assemblies. Andrew Midzak, et al. Front Endocrinol (Lausanne). 2016;7:106. PMC4965458, F2
Candidate Mus musculus genes, from OCR of the figure and alias matching: Cyp11a1, Hsd3b2, Sult2a1

Caption: Schematics of adrenal steroidogenic pathways. The metabolism of cholesterol to pregnenolone by the mitochondrial CYP11A1 is common to all three zones of the human adrenal. (A) The mitochondrial/microsomal enzyme HSD3B converts pregnenolone to progesterone, which is metabolized to 11-deoxycorticosterone by the microsomal CYP21. The final reactions of aldosterone synthesis are catalyzed by the mitochondrial CYP11B2, which converts 11-deoxycorticosterone to corticosterone, which is hydroxylated at C18 to form 18-hydroxycorticosterone which is then finally converted to aldosterone. (B) In the zona fasciculata, the microsomal CYP17 and the mitochondrial/microsomal HSD3B can generate 17-hydroxyprogesterone, progesterone, and 17-hydroxyprogesterone. The microsomal CYP21 preferentially metabolizes 17-hydroxyprogesterone to 11-deoxycortisol, which is finally metabolized to the glucocorticoid cortisol by the microsomal CYP11B2. CYP21 can also metabolize progesterone to 11-deoxycorticosterone, which CYP11B2 converts to the glucocorticoid corticosterone, although this pathway is secondary in humans (although the principal pathway in rodents). (C) In the zona reticularis, CYP17 hydroxylates pregnenolone to 17-hydroxypregnenolone, and then DHEA. DHEA is the major steroid product of the reticularis, with sulfated DHEA (DHEA-S), androstenedione, and testosterone serving as only minor steroidogenic products.
